EC 2.1.1.76, quercetin 3-O-methyltransferase (SABIO-RK enzyme)
Other names: S-adenosyl-L-methionine:3,5,7,3',4'-pentahydroxyflavone 3-O-methyltransferase; flavonol 3-O-methyltransferase; flavonoid 3-methyltransferase
Class: Transferases > Transferring one-carbon groups > Methyltransferases

Reactions measured:
- S-Adenosyl-L-methionine + Quercetin <-> S-Adenosyl-L-homocysteine + 3',4',5,7-Tetrahydroxy-3-methoxyflavone
- S-Adenosyl-L-methionine + Kaempferol <-> S-Adenosyl-L-homocysteine + 3-Methoxyapigenin
- S-Adenosyl-L-methionine + Myricetin <-> S-Adenosyl-L-homocysteine + Laricitrin